An enzyme

Reaction
(S)-lactate + 2 ferricytochrome c = pyruvate + 2 ferrocytochrome c + 2 H+

Reactions in KEGG
(S)-Lactate + 2 Ferricytochrome c <=> Pyruvate + 2 Ferrocytochrome c + 2 H+ (R00196)

Substrates
(S)-lactate; ferricytochrome c

Products
pyruvate; ferrocytochrome c; H+

Pathways
Pyruvate metabolism (map00620)
Metabolic pathways (map01100)

The enzyme described above: L-lactate dehydrogenase (cytochrome)
EC 1.1.2.3
Class: Oxidoreductases > Acting on the CH-OH group of donors > With a cytochrome as acceptor
Systematic name: (S)-lactate:ferricytochrome-c 2-oxidoreductase
Also called: lactic acid dehydrogenase; cytochrome b2 (flavin-free derivative of flavocytochrome b2); flavocytochrome b2; L-lactate cytochrome c reductase; L(+)-lactate:cytochrome c oxidoreductase; dehydrogenase, lactate (cytochrome); L-lactate cytochrome c oxidoreductase; lactate dehydrogenase (cytochrome); lactic cytochrome c reductase

Comment
Identical with cytochrome b2; a flavohemoprotein (FMN).

Orthologs
L-lactate dehydrogenase (cytochrome) (CYB2, FCB2, K00101): budding yeast CYB2; E. coli lldD

History
EC 1.1.2.3 created 1961

References
APPLEBY CA and MORTON RK. Lactic dehydrogenase and cytochrome b2 of baker's yeast; purification and crystallization. Biochem J 71:492-9 (1959) PMID:13638255
APPLEBY CA and MORTON RK. Lactic dehydrogenase and cytochrome b2 of baker's yeast. Enzymic and chemical properties of the crystalline enzyme. Biochem J 73:539-50 (1959) PMID:13793977
Bach SJ et al. Yeast lactic dehydrogenase and cytochrome b(2). Biochem J 40:229-39 (1946) PMID:16747991
Nygaard AP. Lactate dehydrogenases of yeast. In: Boyer PD, Lardy H, Myrback K (eds). The Enzymes. 2nd ed. Vol. 7. New York: Academic Press; 1963. p. 557-565.
